# ncWNT signalling
Organism: Homo sapiens
Source: CellChatDB v2

Ligand -> receptor pairs (+ joins subunits):
1. WNT5A -> FZD1 (secreted signaling; KEGG: hsa04310)
2. WNT5A -> FZD10 (secreted signaling; KEGG: hsa04310)
3. WNT5A -> FZD2 (secreted signaling; KEGG: hsa04310)
4. WNT5A -> FZD3 (secreted signaling; KEGG: hsa04310)
5. WNT5A -> FZD4 (secreted signaling; KEGG: hsa04310)
6. WNT5A -> FZD5 (secreted signaling; KEGG: hsa04310)
7. WNT5A -> FZD6 (secreted signaling; KEGG: hsa04310)
8. WNT5A -> FZD7 (secreted signaling; KEGG: hsa04310)
9. WNT5A -> FZD8 (secreted signaling; KEGG: hsa04310)
10. WNT5A -> FZD9 (secreted signaling; KEGG: hsa04310)
11. WNT5A -> MCAM (secreted signaling; PMID 24335906)
12. WNT5B -> FZD1 (secreted signaling; KEGG: hsa04310)
13. WNT5B -> FZD10 (secreted signaling; KEGG: hsa04310)
14. WNT5B -> FZD2 (secreted signaling; KEGG: hsa04310)
15. WNT5B -> FZD3 (secreted signaling; KEGG: hsa04310)
16. WNT5B -> FZD4 (secreted signaling; KEGG: hsa04310)
17. WNT5B -> FZD5 (secreted signaling; KEGG: hsa04310)
18. WNT5B -> FZD6 (secreted signaling; KEGG: hsa04310)
19. WNT5B -> FZD7 (secreted signaling; KEGG: hsa04310)
20. WNT5B -> FZD8 (secreted signaling; KEGG: hsa04310)
21. WNT5B -> FZD9 (secreted signaling; KEGG: hsa04310)
22. WNT11 -> FZD1 (secreted signaling; KEGG: hsa04310)
23. WNT11 -> FZD10 (secreted signaling; KEGG: hsa04310)
24. WNT11 -> FZD2 (secreted signaling; KEGG: hsa04310)
25. WNT11 -> FZD3 (secreted signaling; KEGG: hsa04310)
26. WNT11 -> FZD4 (secreted signaling; KEGG: hsa04310)
27. WNT11 -> FZD5 (secreted signaling; KEGG: hsa04310)
28. WNT11 -> FZD6 (secreted signaling; KEGG: hsa04310)
29. WNT11 -> FZD7 (secreted signaling; KEGG: hsa04310)
30. WNT11 -> FZD8 (secreted signaling; KEGG: hsa04310)
31. WNT11 -> FZD9 (secreted signaling; KEGG: hsa04310)

Co-stimulatory receptors: ROR1, ROR2, RYK
Ligand-side genes: WNT11 (Protein Wnt-11); WNT5A (Protein Wnt-5a); WNT5B (Protein Wnt-5b)
Receptor genes: FZD1 (Frizzled-1); FZD10 (Frizzled-10); FZD2 (Frizzled-2); FZD3 (Frizzled-3); FZD4 (Frizzled-4); FZD5 (Frizzled-5); FZD6 (Frizzled-6); FZD7 (Frizzled-7); FZD8 (Frizzled-8); FZD9 (Frizzled-9); MCAM (Cell surface glycoprotein MUC18)